Automatic matches of the figure's words to Homo sapiens gene names (unchecked): KEAP1, PSMA6, PSMD11, PSMC1, GPX8, PSMA7, PSMD12, PSMC2, PSMB1, PSMD13, PSMC3, ULK1, GCLC, PSMB2, PSMD14, PSMD1, ATG2B, PSMB3, PSMA1, PSMD4, GCLM, ATG4C, PSMD5, PSMA2, PSMB4, ATG5, PSMD7, PSMA4, PSMB5, ATG7, PSMA5, PSMB6, PSMD8, POMP
Automatic matches of the figure's words to Mus musculus gene names (unchecked): Keap1, Psma6, Psmd11, Psmc1, Gpx8, Psma7, Psmd12, Psmc2, Psmb1, Psmd13, Psmc3, Ulk1, Gclc, Psmb2, Psmd14, Psmd1, Atg2b, Psmb3, Psma1, Psmd4, Gclm, Atg4c, Psmd5, Psma2, Psmb4, Atg5, Psmd7, Psma4, Psmb5, Atg7, Psma5, Psmb6, Psmd8, Pomp

Caption: NRF2 as a hub connecting proteotoxic-derived emergency signals to a protective transcriptional response. The accumulation of unfolded/misfolded proteins will lead to the activation of the unfolded protein response (UPR) in the ER. Activation of PERK or MAPK may result in the transcriptional induction of the ER-resident Gpx8 and several enzymes regulating GSH levels, critical to ensure correct protein folding. Protein aggregates inhibit proteasome activity (UPS), probably avoiding NRF2 degradation. NRF2 has been shown to specifically modulate the transcription of Psma3, Psma6, Psmb1, Psmb5 and Pomp genes. Several other subunits were up-regulated in an NRF2-dependent manner in response to D3T, probably enlarging the list of proteasome subunits regulated by NRF2. Autophagy is the main pathway for the degradation of protein aggregates. Autophagy also regulates NRF2, connecting this degradation pathway with NRF2 transcriptional induction of p62, Ndp52, Ulk1, Atg2b, Atg4c, Atg5, Atg7 and Gabarapl1.
Paper: Modulation of proteostasis by transcription factor NRF2 and impact in neurodegenerative diseases. Marta Pajares, et al. Redox Biol. 2017 Apr;11:543-553. PMC5239825, F4
Pathway figure: NRF2 as a hub connecting proteotoxic-derived emergency signals to a protective transcriptional response
